Coenzyme A biosynthesis in Frankia casuarinae (strain DSM 45818 / CECT 9043 / HFP020203 / CcI3)

Class: Cofactor biosynthesis

Sub-pathway: CoA from (R)-pantothenate
Step 1 of 5: Type III pantothenate kinase, gene coaX (Francci3_4379), UniProt Q2J4R7, EC 2.7.1.33
  (R)-pantothenate + ATP = (R)-4'-phosphopantothenate + ADP + H(+) [RHEA:16373]
  Cofactors: NH4(+), K(+)
  Location: Cytoplasm
  Evidence for the pathway: by sequence model
Step 4 of 5: Phosphopantetheine adenylyltransferase, gene coaD (Francci3_3605), UniProt Q2J6Y5, EC 2.7.7.3
  (R)-4'-phosphopantetheine + ATP + H(+) = 3'-dephospho-CoA + diphosphate [RHEA:19801]
  Cofactors: Mg(2+)
  Location: Cytoplasm
  Evidence for the pathway: by sequence model
Step 5 of 5: Dephospho-CoA kinase, gene coaE (Francci3_1625), UniProt Q2JCJ1, EC 2.7.1.24
  3'-dephospho-CoA + ATP = ADP + CoA + H(+) [RHEA:18245]
  Location: Cytoplasm
  Function: Catalyzes the phosphorylation of the 3'-hydroxyl group of dephosphocoenzyme A to form coenzyme A.
  Evidence for the pathway: by sequence model
